Pathway: pyridoxal 5'-phosphate biosynthesis
Organism: Chloroflexus aurantiacus (strain ATCC 29366 / DSM 635 / J-10-fl)

Class: Cofactor biosynthesis

Member: Pyridoxal 5'-phosphate synthase subunit PdxS, gene pdxS (Caur_2230), UniProt A9WFT9, EC 4.3.3.6
  aldehydo-D-ribose 5-phosphate + D-glyceraldehyde 3-phosphate + L-glutamine = pyridoxal 5'-phosphate + L-glutamate + phosphate + 3 H2O + H(+) [RHEA:31507]
  Evidence for the pathway: by sequence model
Member: Pyridoxal 5'-phosphate synthase subunit PdxT, gene pdxT (Caur_2231), UniProt A9WFU0, EC 4.3.3.6, 3.5.1.2
  aldehydo-D-ribose 5-phosphate + D-glyceraldehyde 3-phosphate + L-glutamine = pyridoxal 5'-phosphate + L-glutamate + phosphate + 3 H2O + H(+) [RHEA:31507]
  L-glutamine + H2O = L-glutamate + NH4(+) [RHEA:15889]
  Evidence for the pathway: by sequence model
